Possible Homo sapiens genes, matched automatically to the figure's text: APP, BDNF, SRF
Possible Mus musculus genes, matched automatically to the figure's text: ap, App, Bdnf, ras, ac, Srf, Il1, pc, pk

Caption: The activation of serotonin receptors (5-HT-R) initiates a signaling cascade that leads to the activation of extracellular signal-regulated kinases (ERK). Once activated, p-ERK increases α-secretase activity and reduces β- and γ-secretase cleavage of APP (1). Brain-derived neurotrophic factor (BDNF) and serotonin (5-HT) regulate synaptic plasticity, neurogenesis, and neuronal survival. The activation of 5-HT-R stimulates the expression of BDNF, which in turn enhances the growth and survival of 5-HT neurons (2). BDNF binds to its high-affinity tyrosine receptor kinase B (TrkB) resulting in the recruitment of proteins that activate two different signal transduction cascades: (i) insulin receptor substrate-1 (IRS-1), phosphatidylinositol-3-kinase (PI-3K), and protein kinase B (Akt) and (ii) Ras, Raf, and extracellular signal regulated kinases (ERK) (3). BDNF signaling pathways activate one or more transcription factors that regulate the expression of genes encoding proteins. Such transcription factors include cAMP-response-element-binding protein (CREB), serum response factor (SRF), and nuclear factor kappa B (NF-kB) that exert an inhibitory action in the amyloidogenic pathways (4). 5-HT binds 5-HT-2C resulting in the recruitment of proteins that activate two different signal transduction cascades: (i) adenylate cyclase (AC), cAMP, and protein kinase A (PKA) and (ii) phospholipase C (PLC), diacylglycerol (DAG), and protein kinase C (PKC) (5). The 5-HT signaling pathway activates one or more transcription factors that regulate expression of genes encoding proteins (CREB, SRF, and NF-kB) leading to an inhibitory action in the amyloidogenic pathways (4). The 5’-untranslated region (5’UTR) of the APP mRNA is a key regulatory sequence that determines the amount of intracellular APP holoprotein present in brain-derived cells in response to interleukin-1 (IL-1) and iron (IRE). Paroxetine acts as an intracellular iron chelator to limit the translation of APP holoprotein guided by sequences of untranslated APP mRNA 5’UTR regions (6). Tumor necrosis factor α (TNF-α) signaling, through tumor necrosis factor receptor 1 (TNFR1), mainly results in activation of the transcription factors NF-kB and induces pro-inflammatory effects that exacerbate neuroinflammation and secondary neuronal damage. Imipramine blocks TNF-α/TNFR1 signaling and prevents the appearance of cognitive deficits in AD and Aβ formation (7).
Paper: Pharmacological Treatment of Depression in Alzheimer’s Disease: A Challenging Task. Tommaso Cassano, et al. Front Pharmacol. 2019;10:1067. PMC6777507, F2
Pathway figure: Activation of serotonin receptors (5-HT-R) initiates a signaling cascade that leads to the activation of extracellular signal-regulated kinases (ERK)
